Possible Homo sapiens genes, matched automatically to the figure's text: PRKAR1A, PRKG1, PRKACB, ADCY8, PRKAR2A, ADCY6, PRKAR1B, PRKACA, GC, PRKAR2B, PRKACG, ADCY7, ADCY1, ADCY2, ADCY3, S100A12, ADCY4, NOS3, ADCY10, ADCY5, ADCY9

Caption: A diagram representing the interactions between the sensory nerves, skin, and arterioles. Antidromic sensory nerve stimulation results in an electrical impulse firing towards the spinal cord and axon reflex to the peripheral vasculature, where CGRP is released from the nerve terminals acting on the arterioles, causing vasodilatation. CGRP can mediate this response by: 1) directly activating its receptors on the vascular smooth muscles and mediating relaxation via the Gαspathway; and 2) activating receptors on endothelial cells to enhance NO production, which can diffuse into the vascular smooth muscles to mediate vasorelaxation via GC activation. CGRP is also released from the central projections of DRG neurons where it may play a role in central sensitization. AC, adenylyl cyclase; eNOS, endothelial nitric oxide synthase; GC, guanylyl cyclase; NO, nitric oxide; PKA, protein kinase A; PKG, protein kinase G; VSMC, vascular smooth muscle cell.
Paper: Calcitonin Gene-Related Peptide: Physiology and Pathophysiology. F. A. Russell, et al. Physiol Rev. 2014 Oct;94(4):1099-1142. PMC4187032, F3
Pathway figure: Diagram representing the interactions between the sensory nerves, skin, and arterioles
